# Estradiol-17beta 3-sulfate
KEGG compound C08357

Properties
  Formula: C18H24O5S
  Exact mass: 352.1344
  Mol weight: 352.45

Reactions
  3'-Phosphoadenylyl sulfate + Estradiol-17beta <=> Adenosine 3',5'-bisphosphate + Estradiol-17beta 3-sulfate (R00535, EC 2.8.2.15)

Pathways
  Steroid hormone biosynthesis (map00140)
  Bile secretion (map04976)

Classification
  Lipids > ST  Sterol lipids > ST02 Steroids > ST0201 C18 steroids (estrogens) and derivatives
  Lipids > ST  Sterol lipids > ST05 Steroid conjugates > ST0502 Sulfates

Cross-references
  PubChem: 10554
  ChEBI: 166844 4866
  LIPIDMAPS: LMST05020005
  J-GLOBAL: J464.382H
